# GTF2A1
Type: protein
Organism: Homo sapiens
Identifier: P52655
Protein name: Transcription initiation factor IIA subunit 1

Curated causal relations that act on it:
CSNK2A1 (Casein kinase II subunit alpha) up-regulates the activity of GTF2A1 by phosphorylation at Ser281 (DGTGDTSsEEDEDEE), Ser321 (LNSEDDVsDEEGQEL), Ser316 (VEEEPLNsEDDVSDE), Ser280 (VDGTGDTsSEEDEDE).
  Evidence (PMID 11278496; in vitro): We now show that human TFIIA is phosphorylated in vivo on serine residues that are partially conserved between yeast and human TFIIA large subunits. Alanine substitution mutation of serine residues 316 and 321 in TFIIA alphabeta reduced TFIIA phosphorylation significantly in vivo. Additional alanine substitutions at serines 280 and 281 reduced phosphorylation to undetectable levels. Mutation of all four serine residues reduced the ability of TFIIA to stimulate transcription in transient transfection assays with various activators and promoters, indicating that TFIIA phosphorylation is required globally for optimal function.

CSNK2A2 (Casein kinase II subunit alpha') up-regulates the activity of GTF2A1 by phosphorylation at Ser316 (VEEEPLNsEDDVSDE), Ser281 (DGTGDTSsEEDEDEE), Ser321 (LNSEDDVsDEEGQEL), Ser280 (VDGTGDTsSEEDEDE).
  Evidence (PMID 11278496; in vitro): We now show that human TFIIA is phosphorylated in vivo on serine residues that are partially conserved between yeast and human TFIIA large subunits. Alanine substitution mutation of serine residues 316 and 321 in TFIIA alphabeta reduced TFIIA phosphorylation significantly in vivo. Additional alanine substitutions at serines 280 and 281 reduced phosphorylation to undetectable levels. Mutation of all four serine residues reduced the ability of TFIIA to stimulate transcription in transient transfection assays with various activators and promoters, indicating that TFIIA phosphorylation is required globally for optimal function.

TAF1 (Transcription initiation factor TFIID subunit 1) up-regulates the activity of GTF2A1 by phosphorylation at Ser316 (VEEEPLNsEDDVSDE), Ser280 (VDGTGDTsSEEDEDE), Ser281 (DGTGDTSsEEDEDEE).
  Evidence (PMID 11278496; Homo sapiens): Taf(ii) 250 phosphorylates human transcription factor iia on serine residues important for tbp binding and transcription activity.
  Evidence (PMID 11278496; Homo sapiens): TAFII 250 Phosphorylates Human Transcription Factor IIA on Serine Residues Important for TBP Binding and Transcription ActivityAdditional alanine substitutions at serines 280 and 281 reduced phosphorylation to undetectable levels

TAF1 (Transcription initiation factor TFIID subunit 1) up-regulates GTF2A1 by phosphorylation at Ser321 (LNSEDDVsDEEGQEL).
  Evidence (PMID 11278496; Homo sapiens): Taf(ii) 250 phosphorylates human transcription factor iia on serine residues important for tbp binding and transcription activity.